Loperamide
Canis lupus familiaris, Comparative Toxicogenomics Database, MeSH D008139

Interactions in context:
- ABCB1 protein affects the susceptibility to Loperamide (PMID 25660379)
- ABCB1 protein results in increased export of Loperamide (PMID 28093773)

Effects on cell and tissue processes:
- Loperamide results in decreased chlorinated hydrocarbon catabolic process, in Microsomes, Liver (PMID 28647665)
- [Loperamide results in decreased chlorinated hydrocarbon catabolic process] which results in decreased hydrolysis of Fluorescent Dyes, in Microsomes, Liver (PMID 28647665)
